MNXR94681: 1,2 diacylglycerol transport via flipping (periplasm to cytoplasm, n-C18:1)

Reaction: 1,2-Diacyl-sn-glycerol (dioctadec-11-enoyl, n-C18:1) [side 1] = 1,2-Diacyl-sn-glycerol (dioctadec-11-enoyl, n-C18:1) [side 2]
Mass and charge balanced. Transport between compartments.

The same reaction in each source database:
- BiGG 12DGR181tipp (1,2 diacylglycerol transport via flipping (periplasm to cytoplasm, n-C18:1)): 1,2-Diacyl-sn-glycerol (dioctadec-11-enoyl, n-C18:1) [cytosol] = 1,2-Diacyl-sn-glycerol (dioctadec-11-enoyl, n-C18:1) [periplasm]
- ModelSEED rxn07918 (1,2 diacylglycerol transport via flipping (periplasm to cytoplasm, n-C18:1); 1,2 diacylglycerol transport via flipping (n-C18:1); 12DGR181tipp): 1,2-Diacyl-sn-glycerol dioctadec-11-enoyl [outside] = 1,2-Diacyl-sn-glycerol dioctadec-11-enoyl [inside]
